DDAH2 (Homo sapiens): relations recorded in HumanCyc
These relations were computed from reaction records, so a cited paper may support only one of the underlying steps.

DDAH2 catalyses a step that precedes the step catalysed by ASS1 [PMID 518841, 6766737].
DDAH2 controls consumption of N(omega),N(omega)-dimethyl-L-argininium(1+).
DDAH2 controls production of L-citrulline zwitterion; dimethylaminium.